Disease: Nail-patella syndrome
KEGG disease H00464
Category: Congenital malformation

Nail-patella syndrome is a condition caused by mutation in LMX1B that regulates COL4A4 and COL4A3 expression. The most common associated abnormality is nail dysplasia.

[Genes]
* LMX1B (LIM homeobox transcription factor 1 beta)

[Classification]
* Human diseases in ICD-11 classification > 20 Developmental anomalies > Multiple developmental anomalies or syndromes > LD24  Syndromes with skeletal anomalies as a major feature

[Cross-references]
* ICD-11: LD24.J0
* MeSH: D009261
* OMIM: 161200

[References]
* Bongers EM et al. Nail-patella syndrome. Overview on clinical and molecular findings. Pediatr Nephrol 17:703-12 (2002) doi:10.1007/s00467-002-0911-5
* Morello R et al. Regulation of glomerular basement membrane collagen expression by LMX1B contributes to renal disease in nail patella syndrome. Nat Genet 27:205-8 (2001) doi:10.1038/84853
